EC 3.5.1.125: N(2)-acetyl-L-2,4-diaminobutanoate deacetylase

Reaction catalysed:
- (2S)-2-acetamido-4-aminobutanoate + H2O = L-2,4-diaminobutanoate + acetate
Comments:
- The enzyme, found in bacteria, has no activity with (2S)-4-acetamido-2-aminobutanoate (cf. EC 3.5.4.44).
Class: Hydrolases (EC 3.-.-.-) > Acting on carbon-nitrogen bonds, other than peptide bonds (EC 3.5.-.-) > In linear amides (EC 3.5.1.-)
Rhea reactions: (2S)-2-acetamido-4-aminobutanoate + H2O = L-2,4-diaminobutanoate + acetate (RHEA:40951)
Cofactors recorded on its proteins: Zn(2+) (1)

Swiss-Prot proteins (1 in 1 organisms):
- Halomonas elongata (strain ATCC 33173 / DSM 2581 / NBRC 15536 / NCIMB 2198 / 1H9): doeB (E1V7W0)
